Text mining of the figure suggests these Homo sapiens genes: SOCS7, IFNG, SLAMF7, CD27, NAGA, TFCP2, JAK2, LAT2, BCR, GAREM1, HSPA12B, AURKB, JADE3, RPS6KA1, AGRN, HLA-B, RPS6KA3, MAP2K1, ITGA8, CD53, FCMR, SYNE2, CYB561, RNF11, CTDSP2, CD79B, A4GALT, EAF2, IGFBP1, PCDH10, CARD9, PGC, CAMK2N1, FUT6, OGT, DOK3, CD151, GGTA1, MZB1, HVCN1, ASH1L, PHLPP2, CDC42EP1, JCHAIN, SEMA3B, TXNIP, ZC3HAV1, ID1, VPS36, SLAMF1, PTPRA, PTPN3, DEDD, JMJD1C, IL21R, TNFRSF17, ZHX2, CDC14B, ABCC6, CXCR3, BTK, ULBP3, STAT5B, STAT5A, ANXA7, TCAF2, DUSP15, PTPRH, PFKFB4, SULF2, MFGE8, YTHDF1, GSTT1, TLR8, TLR7, NUDT12, EMILIN1, MKS1, MGRN1, AP3M1, TREM2, COPA, MRAP, N4BP3
Text mining of the figure suggests these Mus musculus genes: Socs7, Ifng, Slamf7, Cd27, Naga, Tfcp2, Jak2, Lat2, Bcr, Garem1, Hspa12b, Aurkb, Jade3, Rps6ka1, Agrn, H3, Rps6ka3, Map2k1, Itga8, Cd53, Fcmr, Syne2, Cyb561, Rnf11, Ctdsp2, Cd79b, A4galt, Eaf2, Igfbp1, Pcdh10, Card9, Pgc, Camk2n1, Ogt, Dok3, Cd151, Ggta1, Mzb1, Hvcn1, Ash1l, Phlpp2, Cdc42ep1, Jchain, Sema3b, Txnip, Zc3hav1, Id1, Vps36, Slamf1, Ptpra, Ptpn3, Dedd, Jmjd1c, Il21r, Tnfrsf17, Zhx2, Cdc14b, Abcc6, Cxcr3, Parp4, Btk, Ulbp3, Stat5b, Stat5a, Anxa7, Tcaf2, Dusp15, Ptprh, Pfkfb4, Sulf2, Mfge8, Ythdf1, Gstt1, Tlr8, Tlr7, Nudt12, Emilin1, Mks1, Mgrn1, Ap3m1, Trem2, Copa, Mrap, N4bp3

Caption: Ingenuity Pathway Analysis of differentially expressed genes identified gene networks affected after bacterial infusion. The highest scoring gene network is presented for (A) caruncular and (B) intercaruncular endometrium: “cellular development, cellular growth and proliferation, haematological system development and function”; (C) isthmus: “cellular assembly and organization, DNA replication, recombination and repair, cellular development”; (D) ampulla: “developmental disorder, post-translational modification, reproductive system development and function”; and, (E) granulosa cells: “cell cycle, DNA replication, recombination and repair”. Gene expression is displayed as green (reduced expression) or red (increased expression) in bacteria-infused animals, compared with control animals; grey indicates genes or molecules that are predicted to be part of the network by Ingenuity Pathway Analysis. Solid lines and dashed lines indicate direct and indirect interactions between nodes, respectively.
Paper: Uterine infection alters the transcriptome of the bovine reproductive tract three months later. Anthony D. Horlock, et al. Reproduction. ;160(1):93-107. PMC7291824, F4
Pathway figure: Ingenuity Pathway Analysis of gene networks
